Relations of Homo sapiens LYRM9 in Comparative Toxicogenomics Database, through Pathway Commons
This database curates links between chemicals and genes. Its gene-to-gene pairs are inferred by rule, often only because both genes are linked to the same chemical, so the cited papers may not show a direct effect.

LYRM9 has its expression controlled by NOG [PMID 27188386].
LYRM9 is affected by (+)-catechin [PMID 24763279]; 17beta-estradiol [PMID 31614463]; 3,3',5-triiodo-L-thyronine [PMID 23397585]; N(alpha)-methyl-L-tryptophan [PMID 31054353]; Resveratrol [PMID 25436977]; acrylamide [PMID 32763439]; benzo[a]pyrene [PMID 27901495]; cisplatin [PMID 27392435]; dimethyl sulfoxide [PMID 24834073]; dinophysistoxin 1 [PMID 28939011]; dorsomorphin [PMID 27188386]; doxorubicin [PMID 29803840]; methylmercury chloride [PMID 28001369]; niclosamide [PMID 31398420, 36318118]; perfluorooctanoic acid [PMID 36326898]; silicon dioxide [PMID 25351596, 25895662]; sunitinib [PMID 31533062]; valproic acid [PMID 23179753, 26272509, 27188386].